MNXR157853: Glycine Cleavage System

Reaction: Dihydrolipolprotein (MNXM1092874) + (6R)-5,10-methylene-5,6,7,8-tetrahydrofolate (MNXM1102150) + NH4(+) (MNXM729302) = S-Aminomethyldihydrolipoylprotein (MNXM1094108) + (6S)-5,6,7,8-tetrahydrofolate (MNXM1103936)
Not balanced or not checked.
Compounds:
- Dihydrolipolprotein (MNXM1092874; biggM:dhlprot)
- (6R)-5,10-methylene-5,6,7,8-tetrahydrofolate (MNXM1102150; chebi:15636), C20H21N7O6, charge -2, SMILES NC1=NC2=C(C(=O)N1)N1CN(C3=CC=C(C(=O)N[C@@H](CCC(=O)[O-])C(=O)[O-])C=C3)C[C@H]1CN2
- NH4(+) (MNXM729302; chebi:28938), H4N, charge 1, SMILES [H][N+]([H])([H])[H]
- S-Aminomethyldihydrolipoylprotein (MNXM1094108; biggM:samprot)
- (6S)-5,6,7,8-tetrahydrofolate (MNXM1103936; chebi:57453), C19H21N7O6, charge -2, SMILES NC1=NC2=C(N[C@@H](CNC3=CC=C(C(=O)N[C@@H](CCC(=O)[O-])C(=O)[O-])C=C3)CN2)C(=O)N1

The same reaction in each source database:
- BiGG GLYCLb (Glycine Cleavage System): 5,10-Methylenetetrahydrofolate + Ammonia + Dihydrolipolprotein = 5,6,7,8-Tetrahydrofolate + S-Aminomethyldihydrolipoylprotein
